Curated chemical-gene interactions, Comparative Toxicogenomics Database
Organism: Danio rerio

Effects on cell and tissue processes:
- the compound inhibits the reaction [bisphenol A results in decreased histone H3-K14 acetylation], in Testis, Cells, Cultured (PMID 30818116)
- the compound inhibits the reaction [bisphenol A results in decreased histone H3-K9 acetylation], in Testis, Cells, Cultured (PMID 30818116)
- the compound inhibits the reaction [1-(4-(6-bromobenzo(1,3)dioxol-5-yl)-3a,4,5,9b-tetrahydro-3H-cyclopenta(c)quinolin-8-yl)ethanone results in increased positive regulation of heart rate], in Embryo, Nonmammalian (PMID 29065151)
- the compound inhibits the reaction [Fulvestrant results in increased positive regulation of heart rate], in Embryo, Nonmammalian (PMID 29065151)

Compound: G36 compound (MeSH C000603178)
